# Fulvestrant Drug Metabolism Action Pathway (SMP0143379)

Organism: Homo sapiens
Category: Drug Action

## Compounds and other labels in the diagram
Fulvestrant